Equation: cholest-5-en-3-one = cholest-4-en-3-one
Left side:
- cholest-5-en-3-one: CHEBI:63906; formula C27H44O, charge 0; SMILES CC(C)CCC[C@@H](C)[C@H]1CC[C@H]2[C@@H]3CC=C4CC(=O)CC[C@]4(C)[C@H]3CC[C@]12C
Right side:
- cholest-4-en-3-one: CHEBI:16175; formula C27H44O, charge 0; SMILES CC(C)CCC[C@@H](C)[C@H]1CC[C@H]2[C@@H]3CCC4=CC(=O)CC[C@]4(C)[C@H]3CC[C@]12C
Reaction SMILES (left to right): [H][C@@]12CC=C3CC(=O)CC[C@]3(C)[C@@]1([H])CC[C@@]1(C)[C@@]2([H])CC[C@]1([H])[C@H](C)CCCC(C)C>>[H][C@@]12CCC3=CC(=O)CC[C@]3(C)[C@@]1([H])CC[C@@]1(C)[C@@]2([H])CC[C@]1([H])[C@H](C)CCCC(C)C
Status: approved, chemically balanced.
Specific form of: a 3-oxo-Delta(5)-steroid = a 3-oxo-Delta(4)-steroid (RHEA:14709)

Enzymes curated in Swiss-Prot (8 proteins, 6 organisms):
- Mycobacterium tuberculosis (strain ATCC 25618 / H37Rv): choD (P9WMV9; physiological direction left-to-right; curator inference; PMID:17651430); Rv1106c (P9WQP7; physiological direction left-to-right; experimental; PMID:17630785)
- Streptomyces sp. (strain SA-COO): choA (P12676; physiological direction left-to-right; experimental; PMID:9922167)
- Acinetobacter baumannii: choxAB (A0A4D6G3C8; curator inference; PMID:34272838)
- Brevibacterium sterolicum: choB (P22637; physiological direction left-to-right; curator inference; PMID:9535702)
- Caenorhabditis elegans: hsd-1 (Q9XWF0; physiological direction left-to-right; curator inference; PMID:18495818)
- Mycobacterium tuberculosis (strain CDC 1551 / Oshkosh): choD (P9WMV8; physiological direction left-to-right; by similarity); MT1137 (P9WQP6; physiological direction left-to-right; by similarity)

Literature: PMID:19843169, PMID:17630785, PMID:20213543

Enzyme classification: EC 5.3.3.1, steroid Delta-isomerase
Gene Ontology function: GO:0004769 steroid Delta-isomerase activity
Cross-references: MetaCyc RXN-12694
Rhea entry RHEA:32187.
